PIK3R5 mutation
KEGG variant 23533v1, Homo sapiens
Type: Loss of function
Gene: PIK3R5  phosphoinositide-3-kinase regulatory subunit 5

Variations
* mutations; OmimVar: 611317

Networks
* PI3K signaling (nt06530)

Diseases
* Ataxia with ocular apraxia (H00848)

References
* Al Tassan N et al. A missense mutation in PIK3R5 gene in a family with ataxia and oculomotor apraxia. Hum Mutat 33:351-4 (2012) PMID:22065524
